Ortholog: Tequatrovirus homing endonuclease
KEGG ortholog K27716

Functional classification
KEGG Orthology (KO) > Not Included in Pathway or Brite > Unclassified: genetic information processing > Viral proteins
